A compound

Properties:
Formula: HNO3
Exact mass: 62.9956
Mol weight: 63.01

Reactions:
Nitrite + H2O + 2 Oxidized ferredoxin <=> this compound + 2 Reduced ferredoxin (R00791, EC 1.7.7.2)
this compound + 2 Ferrocytochrome b <=> Nitrite + H2O + 2 Ferricytochrome b (R00792, EC 1.9.6.1)
Nitrite + NAD+ + H2O <=> this compound + NADH + H+ (R00794, EC 1.7.1.1, 1.7.1.2)
Nitrite + NADP+ + H2O <=> this compound + NADPH + H+ (R00796, EC 1.7.1.2, 1.7.1.3)
Nitrite + Acceptor + H2O <=> this compound + Reduced acceptor (R00798, EC 1.7.99.-)
2 Nitrite + Oxygen <=> 2 this compound (R00800)
2 Ferricytochrome c + Nitrite + H2O <=> this compound + 2 Ferrocytochrome c + 2 H+ (R01106, EC 1.7.99.-)
Ubiquinol + this compound <=> Ubiquinone + Nitrite + H2O (R02165, EC 1.7.99.-)
2 Ferrocytochrome + this compound <=> 2 Ferricytochrome + Nitrite + H2O (R03071, EC 1.9.6.1)
2 Nitric oxide + 2 Oxygen + NADH + H+ <=> 2 this compound + NAD+ (R05724, EC 1.14.12.17)
2 Nitric oxide + 2 Oxygen + NADPH + H+ <=> 2 this compound + NADP+ (R05725, EC 1.14.12.17)
this compound + Hydroquinone <=> Nitrite + Quinone + H2O (R09497, EC 1.7.5.1)
3 Nitrite <=> 2 Nitric oxide + this compound + H2O (R09751, EC 1.7.6.1)

Pathways:
Nitrogen metabolism (map00910)
Metabolic pathways (map01100)
Microbial metabolism in diverse environments (map01120)
Nitrogen cycle (map01310)
ABC transporters (map02010)
Two-component system (map02020)

Modules:
Denitrification, nitrate => nitrogen (M00529)
Dissimilatory nitrate reduction, nitrate => ammonia (M00530)
Assimilatory nitrate reduction, nitrate => ammonia (M00531)
Complete nitrification, comammox, ammonia => nitrite => this compound (M00804)

This compound is Nitrate.
KEGG compound C00244
Also called: Nitric acid

Comment:
Same as: D02313

Cross-references:
CAS: 7697-37-2
PubChem: 3543
ChEBI: 48107 51081
J-GLOBAL: J2.734K
